Organism: Homo sapiens
Source: miRTarBase
Content: experimentally tested microRNA to target interactions; genes are those of the organism named

Weak evidence from HITS-CLIP, PMID 19536157 (2):
ANKRD18A, TTC33

Weak evidence from HITS-CLIP, PMID 22927820 (2):
SPRED1, ZNF716

Weak evidence from HITS-CLIP, PMID 23313552 (22):
- ADH5 (alcohol dehydrogenase 5 (class III), chi polypeptide)
- CCNB1 (cyclin B1)
- CEMIP2 (cell migration inducing hyaluronidase 2)
- FNIP1 (folliculin interacting protein 1)
- GTF3C4 (general transcription factor IIIC subunit 4)
- HASPIN (histone H3 associated protein kinase)
- HIF1A (hypoxia inducible factor 1 subunit alpha)
- HSD17B12 (hydroxysteroid 17-beta dehydrogenase 12)
- MED16 (mediator complex subunit 16)
- MOCS3 (molybdenum cofactor synthesis 3)
- MPLKIP (M-phase specific PLK1 interacting protein)
- MTMR12 (myotubularin related protein 12)
- PLCXD1 (phosphatidylinositol specific phospholipase C X domain containing 1)
- PNO1 (partner of NOB1 homolog)
- PPIL4 (peptidylprolyl isomerase like 4)
- RPS19 (ribosomal protein S19)
- RREB1 (ras responsive element binding protein 1)
- SLC25A32 (solute carrier family 25 member 32)
- TLCD5 (TLC domain containing 5)
- TRIM72 (tripartite motif containing 72)
- UBXN2A (UBX domain protein 2A)
- ZNF33A (zinc finger protein 33A)

Weak evidence from HITS-CLIP, PMID 23706177 (7):
CEP57L1, INTS7, PRIM2, STX2, TFCP2, TRMT9B, ZNF578

Weak evidence from HITS-CLIP, PMID 23824327 (6):
- PCNX2 (pecanex 2)
- IMP4 (IMP U3 small nucleolar ribonucleoprotein 4)
- ZNF557 (zinc finger protein 557)
- CLSTN3 (calsyntenin 3)
- PDCL3 (phosducin like 3)
- PRECSIT (p53 regulated carcinoma associated Stat3 activating long intergenic non-protein coding transcript)

Weak evidence from HITS-CLIP, PMID 24906430 (1):
- BICD2 (BICD cargo adaptor 2)

Weak evidence from HITS-CLIP, PMID 27418678 (2):
COX6B1 H2AC12

Weak evidence from PAR-CLIP, PMID 20371350 (8):
OTUD7B, EIF1, MCTS1, PBX2P1, PEX26, ZNF268, ZBTB18, RUNX3

Weak evidence from PAR-CLIP, PMID 21572407 (7):
ENTPD5, ZFP36L2, PVR, CDKN1A, DYRK2, SMARCE1, SMARCA5

Weak evidence from PAR-CLIP, PMID 22012620 (6):
- CLEC12B (C-type lectin domain family 12 member B)
- IL17REL (interleukin 17 receptor E like)
- MTHFD1 (methylenetetrahydrofolate dehydrogenase, cyclohydrolase and formyltetrahydrofolate synthetase 1)
- TIMM29 (translocase of inner mitochondrial membrane 29)
- TPM4 (tropomyosin 4)
- UMPS (uridine monophosphate synthetase)

Weak evidence from PAR-CLIP, PMID 22100165 (3):
FGD4, FPR2, RNF13

Weak evidence from PAR-CLIP, PMID 23446348 (8):
- USP9X (ubiquitin specific peptidase 9 X-linked)
- ZNF860 (zinc finger protein 860)
- CEP97 (centrosomal protein 97)
- SF3B3 (splicing factor 3b subunit 3)
- TMBIM6 (transmembrane BAX inhibitor motif containing 6)
- LUZP1 (leucine zipper protein 1)
- CECR2 (CECR2 histone acetyl-lysine reader)
- ZNF250 (zinc finger protein 250)

Weak evidence from PAR-CLIP, PMID 23592263 (44):
- NEDD4L (NEDD4 like E3 ubiquitin protein ligase)
- GSR (glutathione-disulfide reductase)
- GPR157 (G protein-coupled receptor 157)
- POFUT2 (protein O-fucosyltransferase 2)
- ZNF587 (zinc finger protein 587)
- NME1-NME2 (NME1-NME2 readthrough)
- TUBB2A (tubulin beta 2A class IIa)
- TMEM120B (transmembrane protein 120B)
- MPL (MPL proto-oncogene, thrombopoietin receptor)
- PHF5A (PHD finger protein 5A)
- ZFAND4 (zinc finger AN1-type containing 4)
- LYRM4 (LYR motif containing 4)
- GDE1 (glycerophosphodiester phosphodiesterase 1)
- FADS6 (fatty acid desaturase 6)
- TMOD3 (tropomodulin 3)
- PLEC (plectin)
- SGPP2 (sphingosine-1-phosphate phosphatase 2)
- ZFX (zinc finger protein X-linked)
- SIGLEC14 (sialic acid binding Ig like lectin 14)
- SETD3 (SET domain containing 3, actin N3(tau)-histidine methyltransferase)
- NME2 (NME/NM23 nucleoside diphosphate kinase 2)
- ACSBG1 (acyl-CoA synthetase bubblegum family member 1)
- DUSP19 (dual specificity phosphatase 19)
- DNAL1 (dynein axonemal light chain 1)
- NOM1 (nucleolar protein with MIF4G domain 1)
- ICOSLG (inducible T cell costimulator ligand)
- IL10RA (interleukin 10 receptor subunit alpha)
- BCAS4 (breast carcinoma amplified sequence 4)
- NARF (nuclear prelamin A recognition factor)
- NT5DC3 (5'-nucleotidase domain containing 3)
- MRPS14 (mitochondrial ribosomal protein S14)
- HMGB2 (high mobility group box 2)
- RNPS1 (RNA binding protein with serine rich domain 1)
- IQSEC2 (IQ motif and Sec7 domain ArfGEF 2)
- GTF2F1 (general transcription factor IIF subunit 1)
- FAM162A (family with sequence similarity 162 member A)
- PARD6B (par-6 family cell polarity regulator beta)
- STK17B (serine/threonine kinase 17b)
- AP1S3 (adaptor related protein complex 1 subunit sigma 3)
- MORN4 (MORN repeat containing 4)
- GLG1 (golgi glycoprotein 1)
- CARD8 (caspase recruitment domain family member 8)
- GXYLT2 (glucoside xylosyltransferase 2)
- TRAF1 (TNF receptor associated factor 1)

Weak evidence from PAR-CLIP, PMID 24398324 (1):
HSPA1B

Weak evidence from PAR-CLIP, PMID 26701625 (29):
- ADGRG1 (adhesion G protein-coupled receptor G1)
- ALG9 (ALG9 alpha-1,2-mannosyltransferase)
- ATP6V0E1 (ATPase H+ transporting V0 subunit e1)
- ATP8B2 (ATPase phospholipid transporting 8B2)
- CCDC9B (coiled-coil domain containing 9B)
- CNBP (CCHC-type zinc finger nucleic acid binding protein)
- FAT3 (FAT atypical cadherin 3)
- FBXL18 (F-box and leucine rich repeat protein 18)
- FGFR1 (fibroblast growth factor receptor 1)
- FOXK1 (forkhead box K1)
- GPAT4 (glycerol-3-phosphate acyltransferase 4)
- HP1BP3 (heterochromatin protein 1 binding protein 3)
- HS6ST1 (heparan sulfate 6-O-sulfotransferase 1)
- MICB (MHC class I polypeptide-related sequence B)
- MTPAP (mitochondrial poly(A) polymerase)
- NOS1AP (nitric oxide synthase 1 adaptor protein)
- PELP1 (proline, glutamate and leucine rich protein 1)
- PIGW (phosphatidylinositol glycan anchor biosynthesis class W)
- PRR27 (proline rich 27)
- RBM28 (RNA binding motif protein 28)
- RELA (RELA proto-oncogene, NF-kB subunit)
- RHBDD1 (rhomboid domain containing 1)
- RUSF1 (RUS family member 1)
- SNAPC3 (small nuclear RNA activating complex polypeptide 3)
- SRF (serum response factor)
- TERF1 (telomeric repeat binding factor 1)
- TUBB4A (tubulin beta 4A class IVa)
- ZBTB3 (zinc finger and BTB domain containing 3)
- ZCCHC4 (zinc finger CCHC-type containing 4)

Weak evidence from PAR-CLIP, PMID 27292025 (49):
- PTCD2 (pentatricopeptide repeat domain 2)
- SKA3 (spindle and kinetochore associated complex subunit 3)
- SUSD1 (sushi domain containing 1)
- ZNF431 (zinc finger protein 431)
- CYP20A1 (cytochrome P450 family 20 subfamily A member 1)
- RAD51 (RAD51 recombinase)
- APOBEC3F (apolipoprotein B mRNA editing enzyme catalytic subunit 3F)
- RPL18A (ribosomal protein L18a)
- USP1 (ubiquitin specific peptidase 1)
- CYP7B1 (cytochrome P450 family 7 subfamily B member 1)
- RBM4B (RNA binding motif protein 4B)
- HOMEZ (homeobox and leucine zipper encoding)
- SCD5 (stearoyl-CoA desaturase 5)
- ZNF490 (zinc finger protein 490)
- IRGQ (immunity related GTPase Q)
- SIRT3 (sirtuin 3)
- MAST3 (microtubule associated serine/threonine kinase 3)
- IER5 (immediate early response 5)
- ZNF141 (zinc finger protein 141)
- LRRD1 (leucine rich repeats and death domain containing 1)
- CDC42EP4 (CDC42 effector protein 4)
- FEM1A (fem-1 homolog A)
- TMEM33 (transmembrane protein 33)
- KLHL36 (kelch like family member 36)
- GGCX (gamma-glutamyl carboxylase)
- MCM9 (minichromosome maintenance 9 homologous recombination repair factor)
- WHAMM (WASP homolog associated with actin, golgi membranes and microtubules)
- GNPTAB (N-acetylglucosamine-1-phosphate transferase subunits alpha and beta)
- PAK2 (p21 (RAC1) activated kinase 2)
- CCPG1 (cell cycle progression 1)
- DYNC1LI2 (dynein cytoplasmic 1 light intermediate chain 2)
- SLC30A7 (solute carrier family 30 member 7)
- SHOC2 (SHOC2 leucine rich repeat scaffold protein)
- LHPP (phospholysine phosphohistidine inorganic pyrophosphate phosphatase)
- PPP1R12B (protein phosphatase 1 regulatory subunit 12B)
- LPAR2 (lysophosphatidic acid receptor 2)
- POLR3K (RNA polymerase III subunit K)
- STC2 (stanniocalcin 2)
- KLF2 (KLF transcription factor 2)
- NFAT5 (nuclear factor of activated T cells 5)
- SLC10A6 (solute carrier family 10 member 6)
- DNTTIP2 (deoxynucleotidyltransferase terminal interacting protein 2)
- MSMO1 (methylsterol monooxygenase 1)
- COLCA1 (colorectal cancer associated 1)
- CDC34 (cell division cycle 34, ubiquitin conjugating enzyme)
- RBSN (rabenosyn, RAB effector)
- KNL1 (kinetochore scaffold 1)
- PAPLN (papilin, proteoglycan like sulfated glycoprotein)
- PKNOX1 (PBX/knotted 1 homeobox 1)

microRNA: hsa-miR-3160-3p
